Pathway figure: Resveratrol Induces Vascular Smooth Muscle Cell Differentiation through Stimulation of SirT1 and AMPK
Paper: Resveratrol Induces Vascular Smooth Muscle Cell Differentiation through Stimulation of SirT1 and AMPK. Anne Marie Thompson, et al. PLoS One. 2014;9(1):e85495. PMC3885718, F6
Text mining of the figure suggests these Homo sapiens genes: IRS1, AKT2, SIRT1

Caption: Resveratrol stimulates multiple second messengers that lead to AKT activation and the induction of differentiation. Low dose resveratrol stimulates SirT1, which activates AKT to induce differentiation. High dose resveratrol stimulates AMPK, which inhibits the mTORC1 pathway relieving the S6K1 inhibition on IRS-1, allowing activation of AKT and the induction of differentiation. Ultimately, resveratrol induces a multi-signaling cascade that results in robust vascular smooth muscle differentiation.
